Caption: Pathological mechanisms through which angiotensin II and neprilysin promote end-stage cardiovascular disease, either directly or through multiple morbidities (the presence of two or more chronic medical conditions). Blue boxes indicate therapeutic agents; red box indicates injurious components of the pathway (neprilysin, angiotensin II, AT1R). Negative symbols (−) highlight inhibitory effect. Green box indicates protective cellular signalling pathways. ANP, atrial natriuretic peptide; CKD, chronic kidney disease; CNP, C-natriuretic peptide.
Paper: Angiotensin converting enzyme inhibitors and angiotensin receptor blockers. A.J. Shrimpton, et al. BJA Educ. 2020 Nov;20(11):362-367. PMC7808101, F2
Pathway figure: Angiotensin converting enzyme inhibitors and angiotensin receptor blockers
